Cell Envelope Biosynthesis in Klebsiella pneumoniae subsp. pneumoniae MGH 78578
Subsystem of iYL1228, a genome-scale metabolic model of Klebsiella pneumoniae subsp. pneumoniae MGH 78578. It holds 128 reactions and 44 genes.

reaction | equation | compartment | EC | gene rule | PMID
3OAR40: 3-oxoacyl-[acyl-carrier-protein] reductase (n-C4:0) | Acetoacetyl-ACP + H+ + NADPH <=> (3R)-3-Hydroxyacyl-[acyl-carrier protein] + NADP+ | cytosol | 1.1.1.100 | fabG | -
3HAD40: 3-hydroxyacyl-[acyl-carrier-protein] dehydratase (n-C4:0) | (3R)-3-Hydroxyacyl-[acyl-carrier protein] => But-2-enoyl-[acyl-carrier protein] + H2O | cytosol | 4.2.1.58 | fabZ or fabA | -
EAR40x: Enoyl-[acyl-carrier-protein] reductase (NADH) (n-C4:0) | But-2-enoyl-[acyl-carrier protein] + H+ + NADH => Butyryl-ACP (n-C4:0ACP) + NAD+ | cytosol | 2.3.1.- | fabI | -
3OAS60: 3-oxoacyl-[acyl-carrier-protein] synthase (n-C6:0) | Butyryl-ACP (n-C4:0ACP) + H+ + Malonyl-[acyl-carrier protein] => 3-Oxohexanoyl-[acyl-carrier protein] + Acyl carrier protein + CO2 | cytosol | 2.3.1.86 | fabB or fabF | -
3OAR60: 3-oxoacyl-[acyl-carrier-protein] reductase (n-C6:0) | 3-Oxohexanoyl-[acyl-carrier protein] + H+ + NADPH <=> (R)-3-Hydroxyhexanoyl-[acyl-carrier protein] + NADP+ | cytosol | 2.3.1.86, 2.3.1.-, 2.3.1.85, 1.1.1.100 | fabG | -
3HAD60: 3-hydroxyacyl-[acyl-carrier-protein] dehydratase (n-C6:0) | (R)-3-Hydroxyhexanoyl-[acyl-carrier protein] => H2O + Trans-Hex-2-enoyl-[acyl-carrier protein] | cytosol | 2.3.1.85, 4.2.1.58, 2.3.1.86, 4.2.1.59, 2.3.1.- | fabA or fabZ | -
EAR60x: Enoyl-[acyl-carrier-protein] reductase (NADH) (n-C6:0) | H+ + NADH + Trans-Hex-2-enoyl-[acyl-carrier protein] => Hexanoyl-ACP (n-C6:0ACP) + NAD+ | cytosol | 2.3.1.- | fabI | -
3OAS80: 3-oxoacyl-[acyl-carrier-protein] synthase (n-C8:0) | H+ + Hexanoyl-ACP (n-C6:0ACP) + Malonyl-[acyl-carrier protein] => 3-Oxooctanoyl-[acyl-carrier protein] + Acyl carrier protein + CO2 | cytosol | 2.3.1.86 | fabB or fabF | -
3OAR80: 3-oxoacyl-[acyl-carrier-protein] reductase (n-C8:0) | 3-Oxooctanoyl-[acyl-carrier protein] + H+ + NADPH <=> (R)-3-Hydroxyoctanoyl-[acyl-carrier protein] + NADP+ | cytosol | 2.3.1.86, 2.3.1.-, 2.3.1.85, 1.1.1.100 | fabG | -
3HAD80: 3-hydroxyacyl-[acyl-carrier-protein] dehydratase (n-C8:0) | (R)-3-Hydroxyoctanoyl-[acyl-carrier protein] => H2O + Trans-Oct-2-enoyl-[acyl-carrier protein] | cytosol | 2.3.1.85, 4.2.1.58, 2.3.1.86, 4.2.1.61, 4.2.1.59, 2.3.1.- | fabZ or fabA | -
EAR80x: Enoyl-[acyl-carrier-protein] reductase (NADH) (n-C8:0) | H+ + NADH + Trans-Oct-2-enoyl-[acyl-carrier protein] => NAD+ + Octanoyl-ACP (n-C8:0ACP) | cytosol | 2.3.1.- | fabI | -
3OAS100: 3-oxoacyl-[acyl-carrier-protein] synthase (n-C10:0) | H+ + Malonyl-[acyl-carrier protein] + Octanoyl-ACP (n-C8:0ACP) => 3-Oxodecanoyl-[acyl-carrier protein] + Acyl carrier protein + CO2 | cytosol | 2.3.1.86 | fabF or fabB | -
3OAR100: 3-oxoacyl-[acyl-carrier-protein] reductase (n-C10:0) | 3-Oxodecanoyl-[acyl-carrier protein] + H+ + NADPH <=> (R)-3-Hydroxydecanoyl-[acyl-carrier protein] + NADP+ | cytosol | 2.3.1.86, 2.3.1.-, 2.3.1.85, 1.1.1.100 | fabG | -
3HAD100: 3-hydroxyacyl-[acyl-carrier-protein] dehydratase (n-C10:0) | (R)-3-Hydroxydecanoyl-[acyl-carrier protein] => H2O + Trans-Dec-2-enoyl-[acyl-carrier protein] | cytosol | 2.3.1.85, 4.2.1.58, 4.2.1.60, 2.3.1.86, 4.2.1.61, 4.2.1.59, 2.3.1.- | fabZ or fabA | -
EAR100x: Enoyl-[acyl-carrier-protein] reductase (NADH) (n-C10:0) | H+ + NADH + Trans-Dec-2-enoyl-[acyl-carrier protein] => Decanoyl-ACP (n-C10:0ACP) + NAD+ | cytosol | 2.3.1.- | fabI | -
3OAS120: 3-oxoacyl-[acyl-carrier-protein] synthase (n-C12:0) | Decanoyl-ACP (n-C10:0ACP) + H+ + Malonyl-[acyl-carrier protein] => 3-Oxododecanoyl-[acyl-carrier protein] + Acyl carrier protein + CO2 | cytosol | 2.3.1.86 | fabB or fabF | -
3OAR120: 3-oxoacyl-[acyl-carrier-protein] reductase (n-C12:0) | 3-Oxododecanoyl-[acyl-carrier protein] + H+ + NADPH <=> (R)-3-Hydroxydodecanoyl-[acyl-carrier protein] + NADP+ | cytosol | 2.3.1.86, 2.3.1.-, 2.3.1.85, 1.1.1.100 | fabG | -
3HAD120: 3-hydroxyacyl-[acyl-carrier-protein] dehydratase (n-C12:0) | (R)-3-Hydroxydodecanoyl-[acyl-carrier protein] => H2O + Trans-Dodec-2-enoyl-[acyl-carrier protein] | cytosol | 2.3.1.85, 4.2.1.58, 4.2.1.60, 2.3.1.86, 4.2.1.61, 4.2.1.59, 2.3.1.- | fabZ or fabA | -
EAR120x: Enoyl-[acyl-carrier-protein] reductase (NADH) (n-C12:0) | H+ + NADH + Trans-Dodec-2-enoyl-[acyl-carrier protein] => Dodecanoyl-ACP (n-C12:0ACP) + NAD+ | cytosol | 2.3.1.- | fabI | -
3OAS140: 3-oxoacyl-[acyl-carrier-protein] synthase (n-C14:0) | Dodecanoyl-ACP (n-C12:0ACP) + H+ + Malonyl-[acyl-carrier protein] => 3-Oxotetradecanoyl-[acyl-carrier protein] + Acyl carrier protein + CO2 | cytosol | 2.3.1.86 | fabF or fabB | -
3OAR140: 3-oxoacyl-[acyl-carrier-protein] reductase (n-C14:0) | 3-Oxotetradecanoyl-[acyl-carrier protein] + H+ + NADPH <=> (R)-3-Hydroxytetradecanoyl-[acyl-carrier protein] + NADP+ | cytosol | 2.3.1.86, 2.3.1.-, 2.3.1.85, 1.1.1.100 | fabG | -
3HAD140: 3-hydroxyacyl-[acyl-carrier-protein] dehydratase (n-C14:0) | (R)-3-Hydroxytetradecanoyl-[acyl-carrier protein] => H2O + Trans-Tetradec-2-enoyl-[acyl-carrier protein] | cytosol | 2.3.1.85, 2.3.1.86, 4.2.1.61, 4.2.1.59, 2.3.1.- | fabZ or fabA | -
EAR140x: Enoyl-[acyl-carrier-protein] reductase (NADH) (n-C14:0) | H+ + NADH + Trans-Tetradec-2-enoyl-[acyl-carrier protein] => Myristoyl-ACP (n-C14:0ACP) + NAD+ | cytosol | 2.3.1.- | fabI | -
3OAS160: 3-oxoacyl-[acyl-carrier-protein] synthase (n-C16:0) | H+ + Malonyl-[acyl-carrier protein] + Myristoyl-ACP (n-C14:0ACP) => 3-Oxohexadecanoyl-[acyl-carrier protein] + Acyl carrier protein + CO2 | cytosol | 2.3.1.86 | fabB or fabF | -
3OAR160: 3-oxoacyl-[acyl-carrier-protein] reductase (n-C16:0) | 3-Oxohexadecanoyl-[acyl-carrier protein] + H+ + NADPH <=> R-3-hydroxypalmitoyl-[acyl-carrier protein] + NADP+ | cytosol | 2.3.1.86, 2.3.1.-, 2.3.1.85, 1.1.1.100 | fabG | -
3HAD160: 3-hydroxyacyl-[acyl-carrier-protein] dehydratase (n-C16:0) | R-3-hydroxypalmitoyl-[acyl-carrier protein] => H2O + Trans-Hexadec-2-enoyl-[acyl-carrier protein] | cytosol | 2.3.1.85, 2.3.1.86, 4.2.1.61, 4.2.1.59, 2.3.1.- | fabA or fabZ | -
EAR160x: Enoyl-[acyl-carrier-protein] reductase (NADH) (n-C16:0) | H+ + NADH + Trans-Hexadec-2-enoyl-[acyl-carrier protein] => NAD+ + Palmitoyl-ACP (n-C16:0ACP) | cytosol | 1.3.1.9 | fabI | -
3OAS180: 3-oxoacyl-[acyl-carrier-protein] synthase (n-C18:0) | H+ + Malonyl-[acyl-carrier protein] + Palmitoyl-ACP (n-C16:0ACP) => 3-Oxooctadecanoyl-[acyl-carrier protein] + Acyl carrier protein + CO2 | cytosol | 2.3.1.41 | fabB or fabF | -
3OAR180: 3-oxoacyl-[acyl-carrier-protein] reductase (n-C18:0) | 3-Oxooctadecanoyl-[acyl-carrier protein] + H+ + NADPH <=> (R)-3-Hydroxyoctadecanoyl-[acyl-carrier protein] + NADP+ | cytosol | 1.1.1.100 | fabG | -
3HAD180: 3-hydroxyacyl-[acyl-carrier-protein] dehydratase (n-C18:0) | (R)-3-Hydroxyoctadecanoyl-[acyl-carrier protein] => H2O + Trans-octadec-2-enoyl-[acyl-carrier protein] | cytosol | 4.2.1.61, 4.2.1.-, 2.3.1.- | fabA or fabZ | -
EAR180x: Enoyl-[acyl-carrier-protein] reductase (NADH) (n-C18:0) | H+ + NADH + Trans-octadec-2-enoyl-[acyl-carrier protein] => NAD+ + Octadecanoyl-ACP (n-C18:0ACP) | cytosol | 1.3.1.9 | fabI | -
EAR180y: Enoyl-[acyl-carrier-protein] reductase (NADPH) (n-C18:0) | H+ + NADPH + Trans-octadec-2-enoyl-[acyl-carrier protein] => NADP+ + Octadecanoyl-ACP (n-C18:0ACP) | cytosol | 1.3.1.10 | fabI | -
AACPS1: Acyl-[acyl-carrier-protein] synthetase (n-C14:0) | Acyl carrier protein + ATP C10H12N5O13P3 + Tetradecanoate (n-C14:0) => AMP C10H12N5O7P + Myristoyl-ACP (n-C14:0ACP) + Diphosphate | cytosol | 6.2.1.20 | acpP and aas | -
FA140ACPHi: Fatty-acyl-ACP hydrolase | H2O + Myristoyl-ACP (n-C14:0ACP) => Acyl carrier protein + H+ + Tetradecanoate (n-C14:0) | cytosol | 3.1.2.14 | yajB | -
AACPS2: Acyl-[acyl-carrier-protein] synthetase  (n-C14:1) | Acyl carrier protein + ATP C10H12N5O13P3 + Tetradecenoate (n-C14:1) => AMP C10H12N5O7P + Diphosphate + Cis-tetradec-7-enoyl-[acyl-carrier protein] (n-C14:1) | cytosol | 6.2.1.20 | acpP and aas | -
3OAS161: 3-oxoacyl-[acyl-carrier-protein] synthase (n-C16:1) | H+ + Malonyl-[acyl-carrier protein] + Cis-tetradec-7-enoyl-[acyl-carrier protein] (n-C14:1) => 3-oxo-cis-palm-9-eoyl-[acyl-carrier protein] + Acyl carrier protein + CO2 | cytosol | 2.3.1.41 | fabB | -
3OAR161: 3-oxoacyl-[acyl-carrier-protein] reductase (n-C16:1) | 3-oxo-cis-palm-9-eoyl-[acyl-carrier protein] + H+ + NADPH => (R)-3-hydroxy-cis-palm-9-eoyl-[acyl-carrier protein] + NADP+ | cytosol | 1.1.1.100 | fabG | -
3HAD161: 3-hydroxyacyl-[acyl-carrier-protein] dehydratase (n-C16:1) | (R)-3-hydroxy-cis-palm-9-eoyl-[acyl-carrier protein] => H2O + Trans-3-cis-9-palmitoleoyl-[acyl-carrier protein] | cytosol | 4.2.1.61 | fabZ or fabA | -
EAR161x: Enoyl-[acyl-carrier-protein] reductase (NADH) (n-C16:1) | H+ + NADH + Trans-3-cis-9-palmitoleoyl-[acyl-carrier protein] => Cis-hexadec-9-enoyl-[acyl-carrier protein] (n-C16:1) + NAD+ | cytosol | 1.3.1.9 | fabI | -
3OAS181: 3-oxoacyl-[acyl-carrier-protein] synthase (n-C18:1) | H+ + Cis-hexadec-9-enoyl-[acyl-carrier protein] (n-C16:1) + Malonyl-[acyl-carrier protein] => 3-oxo-cis-vacc-11-enoyl-[acyl-carrier protein] + Acyl carrier protein + CO2 | cytosol | 2.3.1.179 | fabF | -
3OAR181: 3-oxoacyl-[acyl-carrier-protein] reductase (n-C18:1) | 3-oxo-cis-vacc-11-enoyl-[acyl-carrier protein] + H+ + NADPH => (R)-3-hydroxy-cis-vacc-11-enoyl-[acyl-carrier protein] + NADP+ | cytosol | 1.1.1.100 | fabG | -
3HAD181: 3-hydroxyacyl-[acyl-carrier-protein] dehydratase (n-C18:1) | (R)-3-hydroxy-cis-vacc-11-enoyl-[acyl-carrier protein] => H2O + Trans-3-cis-11-vacceoyl-[acyl-carrier protein] | cytosol | 4.2.1.61 | fabZ or fabA | -
EAR181x: Enoyl-[acyl-carrier-protein] reductase (NADH) (n-C18:1) | H+ + NADH + Trans-3-cis-11-vacceoyl-[acyl-carrier protein] => NAD+ + Cis-octadec-11-enoyl-[acyl-carrier protein] (n-C18:1) | cytosol | 1.3.1.9 | fabI | -
EAR181y: Enoyl-[acyl-carrier-protein] reductase (NADPH) (n-C18:1) | H+ + NADPH + Trans-3-cis-11-vacceoyl-[acyl-carrier protein] => NADP+ + Cis-octadec-11-enoyl-[acyl-carrier protein] (n-C18:1) | cytosol | 1.3.1.10 | fabI | -
AACPS3: Acyl-[acyl-carrier-protein] synthetase  (n-C16:0) | Acyl carrier protein + ATP C10H12N5O13P3 + Hexadecanoate (n-C16:0) => AMP C10H12N5O7P + Palmitoyl-ACP (n-C16:0ACP) + Diphosphate | cytosol | 6.2.1.20 | acpP and aas | -
FA160ACPHi: Fatty-acyl-ACP hydrolase | H2O + Palmitoyl-ACP (n-C16:0ACP) => Acyl carrier protein + H+ + Hexadecanoate (n-C16:0) | cytosol | 3.1.2.14 | yajB | -
AACPS4: Acyl-[acyl-carrier-protein] synthetase  (n-C16:1) | Acyl carrier protein + ATP C10H12N5O13P3 + Hexadecenoate (n-C16:1) => AMP C10H12N5O7P + Cis-hexadec-9-enoyl-[acyl-carrier protein] (n-C16:1) + Diphosphate | cytosol | - | acpP and aas | -
FA161ACPHi: Fatty-acyl-ACP hydrolase | H2O + Cis-hexadec-9-enoyl-[acyl-carrier protein] (n-C16:1) => Acyl carrier protein + H+ + Hexadecenoate (n-C16:1) | cytosol | 3.1.2.14 | yajB | -
AACPS5: Acyl-[acyl-carrier-protein] synthetase  (n-C18:1) | Acyl carrier protein + ATP C10H12N5O13P3 + Octadecenoate (n-C18:1) => AMP C10H12N5O7P + Cis-octadec-11-enoyl-[acyl-carrier protein] (n-C18:1) + Diphosphate | cytosol | - | acpP and aas | -
AACPS6: Acyl-[acyl-carrier-protein] synthetase  (n-C18:0) | Acyl carrier protein + ATP C10H12N5O13P3 + Octadecanoate (n-C18:0) => AMP C10H12N5O7P + Octadecanoyl-ACP (n-C18:0ACP) + Diphosphate | cytosol | 6.2.1.20 | acpP and aas | -
AACPS7: Acyl-[acyl-carrier-protein] synthetase  (n-C12:0) | Acyl carrier protein + ATP C10H12N5O13P3 + Dodecanoate (n-C12:0) => AMP C10H12N5O7P + Dodecanoyl-ACP (n-C12:0ACP) + Diphosphate | cytosol | 6.2.1. | acpP and aas | -
FA120ACPHi: Fatty-acyl-ACP hydrolase | Dodecanoyl-ACP (n-C12:0ACP) + H2O => Acyl carrier protein + Dodecanoate (n-C12:0) + H+ | cytosol | 3.1.2.21 | yajB | -
AACPS8: Acyl-[acyl-carrier-protein] synthetase  (n-C10:0) | Acyl carrier protein + ATP C10H12N5O13P3 + Decanoate (n-C10:0) => AMP C10H12N5O7P + Decanoyl-ACP (n-C10:0ACP) + Diphosphate | cytosol | 6.2.1.20 | acpP and aas | -
FA100ACPHi: Fatty-acyl-ACP hydrolase | Decanoyl-ACP (n-C10:0ACP) + H2O => Acyl carrier protein + Decanoate (n-C10:0) + H+ | cytosol | 3.1.2.21 | yajB | -
AACPS9: Acyl-[acyl-carrier-protein] synthetase  (n-C8:0) | Acyl carrier protein + ATP C10H12N5O13P3 + Octanoate (n-C8:0) => AMP C10H12N5O7P + Octanoyl-ACP (n-C8:0ACP) + Diphosphate | cytosol | 6.2.1. | acpP and aas | -
FA80ACPHi: Fatty-acyl-ACP hydrolase | H2O + Octanoyl-ACP (n-C8:0ACP) => Acyl carrier protein + H+ + Octanoate (n-C8:0) | cytosol | 3.1.2.21 | yajB | -
EAR161y: Enoyl-[acyl-carrier-protein] reductase (NADPH) (n-C16:1) | H+ + NADPH + Trans-3-cis-9-palmitoleoyl-[acyl-carrier protein] => Cis-hexadec-9-enoyl-[acyl-carrier protein] (n-C16:1) + NADP+ | cytosol | 1.3.1.10 | fabI | -
FA141ACPHi: Fatty-acyl-ACP hydrolase | H2O + Cis-tetradec-7-enoyl-[acyl-carrier protein] (n-C14:1) => Acyl carrier protein + H+ + Tetradecenoate (n-C14:1) | cytosol | 3.1.2.14 | yajB | -
EAR160y: Enoyl-[acyl-carrier-protein] reductase (NADPH) (n-C16:0) | H+ + NADPH + Trans-Hexadec-2-enoyl-[acyl-carrier protein] => NADP+ + Palmitoyl-ACP (n-C16:0ACP) | cytosol | 1.3.1.10 | fabI | -
EAR140y: Enoyl-[acyl-carrier-protein] reductase (NADPH) (n-C14:0) | H+ + NADPH + Trans-Tetradec-2-enoyl-[acyl-carrier protein] => Myristoyl-ACP (n-C14:0ACP) + NADP+ | cytosol | 2.3.1.86 | fabI | -
EAR120y: Enoyl-[acyl-carrier-protein] reductase (NADPH) (n-C12:0) | H+ + NADPH + Trans-Dodec-2-enoyl-[acyl-carrier protein] => Dodecanoyl-ACP (n-C12:0ACP) + NADP+ | cytosol | 2.3.1.86 | fabI | -
EAR100y: Enoyl-[acyl-carrier-protein] reductase (NADPH) (n-C10:0) | H+ + NADPH + Trans-Dec-2-enoyl-[acyl-carrier protein] => Decanoyl-ACP (n-C10:0ACP) + NADP+ | cytosol | 2.3.1.86 | fabI | -
T2DECAI: Trans-2-decenoyl-ACP isomerase | Trans-Dec-2-enoyl-[acyl-carrier protein] <=> Cis-dec-3-enoyl-[acyl-carrier protein] (n-C10:1) | cytosol | - | fabA | -
3OAS121: 3-oxoacyl-[acyl-carrier-protein] synthase (n-C12:1) | Cis-dec-3-enoyl-[acyl-carrier protein] (n-C10:1) + H+ + Malonyl-[acyl-carrier protein] => 3-oxo-cis-dodec-5-enoyl-[acyl-carrier protein] + Acyl carrier protein + CO2 | cytosol | 2.3.1.41 | fabB | -
3OAR121: 3-oxoacyl-[acyl-carrier-protein] reductase (n-C12:1) | 3-oxo-cis-dodec-5-enoyl-[acyl-carrier protein] + H+ + NADPH => (R)-3-hydroxy-cis-dodec-5-enoyl-[acyl-carrier protein] + NADP+ | cytosol | 1.1.1.100 | fabG | -
3HAD121: 3-hydroxyacyl-[acyl-carrier-protein] dehydratase (n-C12:1) | (R)-3-hydroxy-cis-dodec-5-enoyl-[acyl-carrier protein] => H2O + Trans-3-cis-5-dodecenoyl-[acyl-carrier protein] | cytosol | 4.2.1.61 | fabZ or fabA | -
EAR121x: Enoyl-[acyl-carrier-protein] reductase (NADH) (n-C12:1) | H+ + NADH + Trans-3-cis-5-dodecenoyl-[acyl-carrier protein] => Cis-dodec-5-enoyl-[acyl-carrier protein] (n-C12:1) + NAD+ | cytosol | 1.3.1.9 | fabI | -
3OAS141: 3-oxoacyl-[acyl-carrier-protein] synthase (n-C14:1) | Cis-dodec-5-enoyl-[acyl-carrier protein] (n-C12:1) + H+ + Malonyl-[acyl-carrier protein] => 3-oxo-cis-myristol-7-eoyl-[acyl-carrier protein] + Acyl carrier protein + CO2 | cytosol | 2.3.1.41 | fabB | -
3OAR141: 3-oxoacyl-[acyl-carrier-protein] reductase (n-C14:1) | 3-oxo-cis-myristol-7-eoyl-[acyl-carrier protein] + H+ + NADPH => (R)-3-hydroxy-cis-myristol-7-eoyl-[acyl-carrier protein] + NADP+ | cytosol | 1.1.1.100 | fabG | -
3HAD141: 3-hydroxyacyl-[acyl-carrier-protein] dehydratase (n-C14:1) | (R)-3-hydroxy-cis-myristol-7-eoyl-[acyl-carrier protein] => H2O + Trans-3-cis-7-myristoleoyl-[acyl-carrier protein] | cytosol | 4.2.1.61 | fabA or fabZ | -
EAR141x: Enoyl-[acyl-carrier-protein] reductase (NADH) (n-C14:1) | H+ + NADH + Trans-3-cis-7-myristoleoyl-[acyl-carrier protein] => NAD+ + Cis-tetradec-7-enoyl-[acyl-carrier protein] (n-C14:1) | cytosol | 1.3.1.9 | fabI | -
EAR141y: Enoyl-[acyl-carrier-protein] reductase (NADPH) (n-C14:1) | H+ + NADPH + Trans-3-cis-7-myristoleoyl-[acyl-carrier protein] => NADP+ + Cis-tetradec-7-enoyl-[acyl-carrier protein] (n-C14:1) | cytosol | 1.3.1.10 | fabI | -
EAR121y: Enoyl-[acyl-carrier-protein] reductase (NADPH) (n-C12:1) | H+ + NADPH + Trans-3-cis-5-dodecenoyl-[acyl-carrier protein] => Cis-dodec-5-enoyl-[acyl-carrier protein] (n-C12:1) + NADP+ | cytosol | 1.3.1.10 | fabI | -
EAR80y: Enoyl-[acyl-carrier-protein] reductase (NADPH) (n-C8:0) | H+ + NADPH + Trans-Oct-2-enoyl-[acyl-carrier protein] => NADP+ + Octanoyl-ACP (n-C8:0ACP) | cytosol | 2.3.1.86 | fabI | -
EAR60y: Enoyl-[acyl-carrier-protein] reductase (NADPH) (n-C6:0) | H+ + NADPH + Trans-Hex-2-enoyl-[acyl-carrier protein] => Hexanoyl-ACP (n-C6:0ACP) + NADP+ | cytosol | 2.3.1.86 | fabI | -
EAR40y: Enoyl-[acyl-carrier-protein] reductase (NADPH) (n-C4:0) | But-2-enoyl-[acyl-carrier protein] + H+ + NADPH => Butyryl-ACP (n-C4:0ACP) + NADP+ | cytosol | 2.3.1.86 | fabI | -
ALAALAr: D-alanine-D-alanine ligase (reversible) | 2 D-Alanine + ATP C10H12N5O13P3 <=> ADP C10H12N5O10P2 + D-Alanyl-D-alanine + H+ + Phosphate | cytosol | 6.3.2.4 | ddl or ddl | -
UGMDDS: UDP-N-acetylmuramoyl-L-alanyl-D-glutamyl-meso-2,6-diaminopimeloyl-D-alanyl-D-alanine synthetase | D-Alanyl-D-alanine + ATP C10H12N5O13P3 + UDP-N-acetylmuramoyl-L-alanyl-D-gamma-glutamyl-meso-2,6-diaminopimelate => ADP C10H12N5O10P2 + H+ + Phosphate + UDP-N-acetylmuramoyl-L-alanyl-D-glutamyl-meso-2,6-diaminopimeloyl-D-alanyl-D-alanine | cytosol | 6.3.2.10 | murF | -
PAPPT3: Phospho-N-acetylmuramoyl-pentapeptide-transferase (meso-2,6-diaminopimelate) | Undecaprenyl phosphate + UDP-N-acetylmuramoyl-L-alanyl-D-glutamyl-meso-2,6-diaminopimeloyl-D-alanyl-D-alanine => Undecaprenyl-diphospho-N-acetylmuramoyl-L-alanyl-D-glutamyl-meso-2,6-diaminopimeloyl-D-alanyl-D-alanine + UMP C9H11N2O9P | cytosol | 2.7.8.13 | mraY | -
UAGPT3: UDP-N-acetylglucosamine-N-acetylmuramyl-(pentapeptide)pyrophosphoryl-undecaprenol N-acetylglucosamine transferase | UDP-N-acetyl-D-glucosamine + Undecaprenyl-diphospho-N-acetylmuramoyl-L-alanyl-D-glutamyl-meso-2,6-diaminopimeloyl-D-alanyl-D-alanine => H+ + Undecaprenyl-diphospho-N-acetylmuramoyl-(N-acetylglucosamine)-L-ala-D-glu-meso-2,6-diaminopimeloyl-D-ala-D-ala + UDP C9H11N2O12P2 | cytosol | 2.4.1.227 | murG | -
ETHAAL: Ethanolamine ammonia-lyase | Ethanolamine => Acetaldehyde + Ammonium | cytosol | 4.3.1.7 | eutC and eutB | -
FACOAL100t2pp: Fatty-acid-CoA ligase (decanoate transport via vectoral Co-A coupling) | ATP C10H12N5O13P3 [cytosol] + CoA [cytosol] + Decanoate (n-C10:0) [periplasm] + H+ [periplasm] => AMP C10H12N5O7P [cytosol] + Decanoyl-CoA (n-C10:0CoA) [cytosol] + H+ [cytosol] + Diphosphate [cytosol] | several | - | fadD | -
FACOAE100: Fatty-acid-CoA thioesterase (decanoate) | Decanoyl-CoA (n-C10:0CoA) + H2O => CoA + Decanoate (n-C10:0) + H+ | cytosol | 3.1.2.2 | tesB | -
FACOAL120t2pp: Fatty-acid-CoA ligase (dodecanoate transport via vectoral Co-A coupling) | ATP C10H12N5O13P3 [cytosol] + CoA [cytosol] + Dodecanoate (n-C12:0) [periplasm] + H+ [periplasm] => AMP C10H12N5O7P [cytosol] + Dodecanoyl-CoA (n-C12:0CoA) [cytosol] + H+ [cytosol] + Diphosphate [cytosol] | several | - | fadD | -
FACOAE120: Fatty-acid-CoA thioesterase (dodecanoate) | Dodecanoyl-CoA (n-C12:0CoA) + H2O => CoA + Dodecanoate (n-C12:0) + H+ | cytosol | 3.1.2.2 | tesB | -
FACOAL140t2pp: Fatty-acid-CoA ligase (tetradecanoate transport via vectoral Co-A coupling) | ATP C10H12N5O13P3 [cytosol] + CoA [cytosol] + H+ [periplasm] + Tetradecanoate (n-C14:0) [periplasm] => AMP C10H12N5O7P [cytosol] + H+ [cytosol] + Diphosphate [cytosol] + Tetradecanoyl-CoA (n-C14:0CoA) [cytosol] | several | - | fadD | -
FACOAE140: Fatty-acid-CoA thioesterase (tetradecanoate) | H2O + Tetradecanoyl-CoA (n-C14:0CoA) => CoA + H+ + Tetradecanoate (n-C14:0) | cytosol | 3.1.2.2 | tesB | -
FACOAL141t2pp: Fatty-acid-CoA ligase (tetradecenoate transport via vectoral Co-A coupling) | ATP C10H12N5O13P3 [cytosol] + CoA [cytosol] + H+ [periplasm] + Tetradecenoate (n-C14:1) [periplasm] => AMP C10H12N5O7P [cytosol] + H+ [cytosol] + Diphosphate [cytosol] + Tetradecenoyl-CoA (n-C14:1CoA) [cytosol] | several | - | fadD | -
FACOAE141: Fatty-acid-CoA thioesterase (tetradecenoate) | H2O + Tetradecenoyl-CoA (n-C14:1CoA) => CoA + H+ + Tetradecenoate (n-C14:1) | cytosol | - | tesB | -
FACOAL160t2pp: Fatty-acid-CoA ligase (hexadecanoate transport via vectoral Co-A coupling) | ATP C10H12N5O13P3 [cytosol] + CoA [cytosol] + H+ [periplasm] + Hexadecanoate (n-C16:0) [periplasm] => AMP C10H12N5O7P [cytosol] + H+ [cytosol] + Palmitoyl-CoA (n-C16:0CoA) [cytosol] + Diphosphate [cytosol] | several | - | fadD | -
FACOAE160: Fatty-acid-CoA thioesterase (hexadecanoate) | H2O + Palmitoyl-CoA (n-C16:0CoA) => CoA + H+ + Hexadecanoate (n-C16:0) | cytosol | 3.1.2.22, 3.1.2.2 | tesB | -
FACOAL161t2pp: Fatty-acid-CoA ligase (hexadecenoate transport via vectoral Co-A coupling) | ATP C10H12N5O13P3 [cytosol] + CoA [cytosol] + H+ [periplasm] + Hexadecenoate (n-C16:1) [periplasm] => AMP C10H12N5O7P [cytosol] + H+ [cytosol] + Hexadecenoyl-CoA (n-C16:1CoA) [cytosol] + Diphosphate [cytosol] | several | - | fadD | -
FACOAE161: Fatty-acid-CoA thioesterase (hexadecenoate) | H2O + Hexadecenoyl-CoA (n-C16:1CoA) => CoA + H+ + Hexadecenoate (n-C16:1) | cytosol | - | tesB | -
FACOAL180t2pp: Fatty-acid-CoA ligase (octadecanoate transport via vectoral Co-A coupling) | ATP C10H12N5O13P3 [cytosol] + CoA [cytosol] + H+ [periplasm] + Octadecanoate (n-C18:0) [periplasm] => AMP C10H12N5O7P [cytosol] + H+ [cytosol] + Diphosphate [cytosol] + Stearoyl-CoA (n-C18:0CoA) [cytosol] | several | - | fadD | -
FACOAE180: Fatty-acid-CoA thioesterase (octadecanoate) | H2O + Stearoyl-CoA (n-C18:0CoA) => CoA + H+ + Octadecanoate (n-C18:0) | cytosol | 3.1.2.2 | tesB | -
FACOAL181t2pp: Fatty-acid-CoA ligase (octadecenoate transport via vectoral Co-A coupling) | ATP C10H12N5O13P3 [cytosol] + CoA [cytosol] + H+ [periplasm] + Octadecenoate (n-C18:1) [periplasm] => AMP C10H12N5O7P [cytosol] + H+ [cytosol] + Octadecenoyl-CoA (n-C18:1CoA) [cytosol] + Diphosphate [cytosol] | several | - | fadD | -
FACOAE181: Fatty-acid-CoA thioesterase (octadecenoate) | H2O + Octadecenoyl-CoA (n-C18:1CoA) => CoA + H+ + Octadecenoate (n-C18:1) | cytosol | - | tesB | -
FACOAL60t2pp: Fatty-acid-CoA ligase (hexanoate transport via vectoral Co-A coupling) | ATP C10H12N5O13P3 [cytosol] + CoA [cytosol] + H+ [periplasm] + Hexanoate (n-C6:0) [periplasm] => AMP C10H12N5O7P [cytosol] + H+ [cytosol] + Hexanoyl-CoA (n-C6:0CoA) [cytosol] + Diphosphate [cytosol] | several | - | fadD | -
FACOAE60: Fatty-acid-CoA thioesterase (hexanoate) | H2O + Hexanoyl-CoA (n-C6:0CoA) => CoA + H+ + Hexanoate (n-C6:0) | cytosol | - | tesB | -
FACOAL80t2pp: Fatty-acid-CoA ligase (octanoate transport via vectoral Co-A coupling) | ATP C10H12N5O13P3 [cytosol] + CoA [cytosol] + H+ [periplasm] + Octanoate (n-C8:0) [periplasm] => AMP C10H12N5O7P [cytosol] + H+ [cytosol] + Octanoyl-CoA (n-C8:0CoA) [cytosol] + Diphosphate [cytosol] | several | - | fadD | -
FACOAE80: Fatty-acid-CoA thioesterase (octanoate) | H2O + Octanoyl-CoA (n-C8:0CoA) => CoA + H+ + Octanoate (n-C8:0) | cytosol | - | tesB | -
G1PACT: Glucosamine-1-phosphate N-acetyltransferase | Acetyl-CoA + D-Glucosamine 1-phosphate => N-Acetyl-D-glucosamine 1-phosphate + CoA + H+ | cytosol | 2.3.1.4, 2.3.1.157 | glmU | -
UAGDP: UDP-N-acetylglucosamine diphosphorylase | N-Acetyl-D-glucosamine 1-phosphate + H+ + UTP C9H11N2O15P3 => Diphosphate + UDP-N-acetyl-D-glucosamine | cytosol | 2.7.7.23 | glmU | -
ACGAMT: UDP-N-acetylglucosamine:undecaprenylphosphate N-acetylglucosamine -1-phosphate transferase | UDP-N-acetyl-D-glucosamine + Undecaprenyl phosphate => UMP C9H11N2O9P + Undecaprenyl diphospho N-acetyl-glucosamine | cytosol | - | wecA | -
ACMAMUT: UDP-N-acetyl-D-mannosaminuronic acid transferase | UDP-N-acetyl-D-mannosaminouronate + Undecaprenyl diphospho N-acetyl-glucosamine => H+ + UDP C9H11N2O12P2 + Undecaprenyl-diphospho-N-acetylglucosamine-N-acetylmannosaminuronate | cytosol | 2.4.1.180 | wecG | -
AADDGT: DTDP-N-4-acetamido-4,6-dideoxy-D-galactose transferase | DTDP-4-acetamido-4,6-dideoxy-D-galactose + Undecaprenyl-diphospho-N-acetylglucosamine-N-acetylmannosaminuronate => DTDP C10H13N2O11P2 + H+ + Undecaprenyl-diphospho N-acetylglucosamine-N-acetylmannosaminuronate-N-acetamido-4,6-dideoxy-D-galactose | cytosol | 2.4.1.325 | wzy | -
UAG2E: UDP-N-acetylglucosamine 2-epimerase | UDP-N-acetyl-D-glucosamine <=> UDP-N-acetyl-D-mannosamine | cytosol | 5.1.3.14 | wecB | -
UACMAMO: UDP-N-acetyl-D-mannosamine oxidoreductase | H2O + 2 NAD+ + UDP-N-acetyl-D-mannosamine => 3 H+ + 2 NADH + UDP-N-acetyl-D-mannosaminouronate | cytosol | 1.1.1.336 | wecC | -
UAGCVT: UDP-N-acetylglucosamine 1-carboxyvinyltransferase | Phosphoenolpyruvate + UDP-N-acetyl-D-glucosamine => Phosphate + UDP-N-acetyl-3-O-(1-carboxyvinyl)-D-glucosamine | cytosol | 2.5.1.7 | murA | -
UAPGR: UDP-N-acetylenolpyruvoylglucosamine reductase | H+ + NADPH + UDP-N-acetyl-3-O-(1-carboxyvinyl)-D-glucosamine => NADP+ + UDP-N-acetylmuramate | cytosol | 1.3.1.98 | murB | -
UAMAS: UDP-N-acetylmuramoyl-L-alanine synthetase | L-Alanine + ATP C10H12N5O13P3 + UDP-N-acetylmuramate => ADP C10H12N5O10P2 + H+ + Phosphate + UDP-N-acetylmuramoyl-L-alanine | cytosol | 6.3.2.8 | murC | -
UAMAGS: UDP-N-acetylmuramoyl-L-alanyl-D-glutamate synthetase | ATP C10H12N5O13P3 + D-Glutamate + UDP-N-acetylmuramoyl-L-alanine => ADP C10H12N5O10P2 + H+ + Phosphate + UDP-N-acetylmuramoyl-L-alanyl-D-glutamate | cytosol | 6.3.2.9 | murD | -
UAAGDS: UDP-N-acetylmuramoyl-L-alanyl-D-glutamyl-meso-2,6-diaminopimelate synthetase | Meso-2,6-Diaminoheptanedioate + ATP C10H12N5O13P3 + UDP-N-acetylmuramoyl-L-alanyl-D-glutamate => ADP C10H12N5O10P2 + H+ + Phosphate + UDP-N-acetylmuramoyl-L-alanyl-D-gamma-glutamyl-meso-2,6-diaminopimelate | cytosol | 6.3.2.13 | murE | -
G1PTT: Glucose-1-phosphate thymidylyltransferase | DTTP C10H13N2O14P3 + D-Glucose 1-phosphate + H+ => DTDPglucose + Diphosphate | cytosol | 2.7.7.24 | rmlA or rmlA or rmlA | -
TDPGDH: DTDPglucose 4,6-dehydratase | DTDPglucose => DTDP-4-dehydro-6-deoxy-D-glucose + H2O | cytosol | 4.2.1.46 | rmlB or rmlB or rmlB | -
TDPAGTA: DTDP-4-amino-4,6-dideoxy-D-glucose transaminase | DTDP-4-dehydro-6-deoxy-D-glucose + L-Glutamate => 2-Oxoglutarate + DTDP-4-amino-4,6-dideoxy-D-galactose | cytosol | 2.6.1.59 | wecE | -
TDPADGAT: DTDP-4-amino-4,6-dideoxy-D-glucose acetyltransferase | Acetyl-CoA + DTDP-4-amino-4,6-dideoxy-D-galactose => CoA + DTDP-4-acetamido-4,6-dideoxy-D-galactose + H+ | cytosol | 2.3.1.210 | wecD | -
TDPDRE: DTDP-4-dehydrorhamnose 3,5-epimerase | DTDP-4-dehydro-6-deoxy-D-glucose => DTDP-4-dehydro-6-deoxy-L-mannose | cytosol | 5.1.3.13 | rmlC or rmlC | -
TDPDRR: DTDP-4-dehydrorhamnose reductase | DTDP-4-dehydro-6-deoxy-L-mannose + H+ + NADPH => DTDP-L-rhamnose + NADP+ | cytosol | 1.1.1.133 | rmlD or rmlD | -
GALUi: UTP-glucose-1-phosphate uridylyltransferase (irreversible) | D-Glucose 1-phosphate + H+ + UTP C9H11N2O15P3 => Diphosphate + UDPglucose | cytosol | 2.7.7.9, 2.7.7.64 | galU | -
UDPGD: UDPglucose 6-dehydrogenase | H2O + 2 NAD+ + UDPglucose => 3 H+ + 2 NADH + UDP-D-glucuronate | cytosol | 1.1.1.22 | ugd | -
GDPMNP: GDP-mannose phyrophosphatase | GDP-D-mannose + H2O => GMP C10H12N5O8P + 2 H+ + D-Mannose 1-phosphate | cytosol | 3.6.1.-, 3.6.1.21 | yffH | -
GF6PTA: Glutamine-fructose-6-phosphate transaminase | D-Fructose 6-phosphate + L-Glutamine => D-Glucosamine 6-phosphate + L-Glutamate | cytosol | 2.6.1.16 | glmS | -
PGAMT: Phosphoglucosamine mutase | D-Glucosamine 1-phosphate <=> D-Glucosamine 6-phosphate | cytosol | 5.4.2.10 | glmM | -
GLUR: Glutamate racemase | D-Glutamate <=> L-Glutamate | cytosol | 5.1.1.3 | murI | -
MI1PP: Myo-inositol 1-phosphatase | H2O + 1D-myo-Inositol 1-phosphate => Myo-Inositol + Phosphate | cytosol | 3.1.3.25 | suhB | -
UDCPDP: Undecaprenyl-diphosphatase | H2O + Undecaprenyl diphosphate => H+ + Phosphate + Undecaprenyl phosphate | cytosol | - | uppP or pgpB or ybjG | -
UDCPDPpp: Undecaprenyl-diphosphatase (periplasm) | H2O + Undecaprenyl diphosphate => H+ + Phosphate + Undecaprenyl phosphate | periplasm | - | pgpB or uppP or ybjG | -

Genes: fabG, fabF, fabB, fabZ, fabA, wecA, acpP, aas, wecG, wzy, ddl, eutC, eutB, fabI, yajB, tesB, fadD, glmU, rmlA, galU, yffH, glmS, murI, suhB, mraY, glmM, wecD, wecE, rmlC, rmlD, rmlB, ugd, murF, murE, wecC, wecB, murA, murG, murD, murC, murB, uppP, pgpB, ybjG